Scheme of the molecular mechanisms that ethanol consumption can influence during carcinogenesis of the mammary gland
Effects of the lifestyle habits in breast cancer transcriptional regulation. Marco Allán Pérez-Solis, et al. Cancer Cell Int. 2016;16:7. PMC4752785, F2

Scheme of the molecular mechanisms that ethanol consumption can influence during carcinogenesis of the mammary gland. Trace amounts of ethanol can promote transcription of CP450Arom, ERα and some EGFR agonists, which in turn favor the progress and survival of breast cancer cells. Acute exposure to ethanol can also negatively interfere the transcriptional regulation of genes that prevent the proliferation and spread of breast cancer, such as BRCA1 and Cadh-1. Solid lines indicate a mechanism or pathway established experimentally. Dashed lines indicate a mechanism or pathway not determined yet. Arrowheads indicate upregulation and flattened heads indicate downregulation

Text mining of the figure suggests these Homo sapiens genes: EGFR, TGFA, AMPH, F2, CDH1, AREG
